1-Hydroxypyrene-6,7-oxide (cpd19531) in ModelSEED biochemistry

formula C16H10O2, charge 0, mass 234.0; SMILES Oc1ccc2ccc3c4c(ccc1c24)=CC1OC31; InChIKey ICDHGNQFNWCXKM-UHFFFAOYSA-N

KEGG C18265

Formed in:
- O2 + 2 H+ + 1-Hydroxypyrene => H2O + 1-Hydroxypyrene-6,7-oxide (rxn16033, EC 1.14.-.-)
Consumed in:
- 1-Hydroxypyrene-6,7-oxide <=> 1,6-Dihydroxypyrene (rxn16034)